CTP biosynthesis via de novo pathway in Pediococcus pentosaceus (strain ATCC 25745 / CCUG 21536 / LMG 10740 / 183-1w)

Class: Pyrimidine metabolism

Sub-pathway: UDP from UMP (UMPK route)
Step 1 of 1: Uridylate kinase, gene pyrH (PEPE_0879), UniProt Q03FT4, EC 2.7.4.22
  UMP + ATP = UDP + ADP [RHEA:24400]
  Regulation: Allosterically activated by GTP. Inhibited by UTP.
  Location: Cytoplasm
  Evidence for the pathway: by sequence model
